Immune pathway upregulation and lower genomic instability distinguish EBV-positive nodal T/NK-cell lymphoma from ENKTL and PTCL-NOS
Immune pathway upregulation and lower genomic instability distinguish EBV-positive nodal T/NK-cell lymphoma from ENKTL and PTCL-NOS. Cho Mar Myint Wai, et al. Haematologica. 2022 Aug 1;107(8):1864-1879. PMC9335103, F4

Integrated network analysis of differentially expressed genes in the three disease groups. (A) STRING-based network (149 nodes; 209 edges) for differentially expressed genes between PTCL-EBV and ENKTL. NFKB1 and TLR8 are network hubs based on betweenness centrality calculations. (B) STRING-based network (45 nodes; 52 edges) for differentially expressed genes between PTCL-EBV and PTCL-NOS. BIRC3 and TLR8 are network hubs based on betweenness centrality calculations. Nodes are sized based on their degree (i.e., number of incoming edges). Genes that fall within the most enriched gene ontology process for each network — which are (A) “Regulation of Immune System Process” and (B) “immune response” — are indicated in yellow. All other genes are colored light purple.

Text mining of the figure suggests these Homo sapiens genes: JAG2, TCEA3, RRN3, SYCE2, PCBD1, RAVER2, NEXN, SUPT5H, MPHOSPH8, ACSL4, PPFIA2, NEUROD1, GP1BA, ITGAD, ADAM19, SGPP2, PTGDS, DACT1, ELN, ARHGAP1, MSMB, ZDHHC17, PTBP2, HSD17B4, HSD3B1, FBXO34, CYB5A, CASP5, SYCP3, KDSR, UBD, FLNB, GATA6, KITLG, ITGB5, PSMA3, VDR, SLC39A8, FMN1, ANXA5, SURF1, BIRC3, ENPP2, MMP27, FGF4, NIPAL1, IGF2, TRAFD1, PLEKHG3, CD82, CYLD, MED22, ERBB3, IGFBP2, PAPPA, CNGA1, RNASE1, ENTPD3, SND1, ZBTB1, OGDH, VLDLR, ZC3H12A, CLU, PLA2G7, ZC3H12D, CXCR5, NIPA1, TMEM176A, RNASEL, SLC1A3, DENND2D, LILRA4, NFKB1, CHI3L1, CTSS, CD27, TLR8, TIMD4, TNFRSF9, CYB561A3, UBE2D1, PIGL, CD2, TPD52L1, HDHD2, DCTN5, NCF1, CD8A, OAZ1, AP1M2, HLA-DQB2, TRAT1, SH2D1B, TAPBP, CSTA, TF, CD3D, SLC4A4, SIGLEC10, SNAPIN, THEMIS, CSF2RB, CD3G, TMLHE, TOX, RPE, TMEM176B, LMNA, GLRX, GALM, ATP6V1A, SLCO4C1, ADRB2, IL4R, RAP1B, DMBT1, ADM2, TAAR8, ADRB1, LIPH, PLEKHS1, PIGR
